Candidate Homo sapiens genes, from OCR of the figure and alias matching: STEAP1, FTL, SLC7A11, SLC3A2, HNRNPA1, GPX4, CXCR4, CXCL2

Caption: Ferroptosis in CSCs. The role of ferroptosis in CSCs is controversial. First, enzymes and transporters in the ferroptosis pathway are altered in some CSCs, including sterol regulatory-element binding protein 1 (STEAP1), divalent metal transporter protein 1 (DMT1), and nuclear receptor coactivator (NOCA4). The ferritin heavy chain (FTH) is downregulated in CSCs. The absence of FTH induces the expression of stemness-related genes, microRNA-150 (miR-150), and miR-46a, which maintain the stemness of CSCs. FTH also inhibits the activation of CXCR4/CXCL2 signaling and subsequent NF-κB-mediated EMT directly or by blocking ROS-regulated HIF-1α. A high level of SLC7A11, which is promoted by heat shock protein 27 (Hsp27)-mediated inhibition of p53, protects CSCs from ferroptosis via the GSH/GPX4 axis. Moreover, lnc-ENDOG-1:1 (lncFERO) secreted by CSCs interacts with stearoyl-CoA-desaturase (SCD1) mRNA and recruits hnRNPA1 to facilitate the translation of SCD1. SCD1 inhibits PUFA synthesis and thereby curbs ferroptosis. SCD1 is also inhibited by FTH in CSCs
Paper: Cancer stem cells: a target for overcoming therapeutic resistance and relapse. Shuo Zhang, et al. Cancer Biol Med. 2023 Dec 15;20(12). PMC10845928, F2
Pathway figure: Ferroptosis in CSCs
